3-Oxalomalate (cpd01363) in ModelSEED biochemistry

formula C6H3O8, charge -3, mass 203.0; SMILES O=C([O-])C(=O)C(C(=O)[O-])C(O)C(=O)[O-]; InChIKey YILAUJBAPQXZGM-UHFFFAOYSA-K

Synonyms: 1-hydroxy-3-oxopropane-1,2,3-tricarboxylate; 3-Oxalomalic acid; 3-oxalomalic acid; oxalomalate; oxalomalic acid

KEGG C01990; MetaCyc CPD-628; ChEBI 15593

Formed in:
- 3 H+ [outside] + 3-Oxalomalate [outside] <=> 3 H+ [inside] + 3-Oxalomalate [inside] (rxn12545)
Consumed in:
- 3-Oxalomalate <=> Oxaloacetate + Glyoxalate (rxn00334, EC 4.1.3.13)